WDR33: pathway-derived functional interactions
Reactome functional interaction network. Organism: Homo sapiens.

- WDR33 is acted on by [activation] AAAS, NDC1, NUP107, NUP133, NUP153, NUP155, NUP160, NUP188, NUP205, NUP210, NUP214, NUP35, NUP37, NUP42, NUP43, NUP50, NUP54, NUP58, NUP62, NUP85, NUP88, NUP93, NUP98, POM121, POM121C, RAE1, RANBP2, SEC13, SEH1L, TPR.
- WDR33 is acted on by [catalysis, same complex, shared input] CLP1, CPSF6, CPSF7, NUDT21, PCF11.
- WDR33 is functionally linked, without direction, to [same complex, shared input] ALYREF, CHTOP, CSTF1, CSTF2, CSTF2T, CSTF3, DDX39A, DDX39B, NCBP1, NCBP2, PABPN1, PAPOLA, POLDIP3, SARNP, THOC1, THOC2, THOC3, THOC5, THOC6, THOC7, ZC3H11A.
- WDR33 is functionally linked, without direction, to [same complex] AQR, BCAS2, BUD31, CASC3, CCAR1, CD2BP2, CDC40, CDC5L, CHERP, CPSF1, CPSF2, CPSF3, CPSF4, CRNKL1, CTNNBL1, CWC15, CWC22, CWC25, CWC27, DDX23, DDX42, DDX46, DDX5, DHX15, DHX16, DHX38, DHX9, DNAJC8, EFTUD2, EIF4A3, ELAVL1, ELAVL2, FIP1L1, FUS, GPKOW, GTF2F1, GTF2F2, HNRNPA0, HNRNPA1, HNRNPA2B1, HNRNPA3, HNRNPC, HNRNPD, HNRNPF, HNRNPH1, HNRNPH2, HNRNPK, HNRNPL, HNRNPM, HNRNPR, HNRNPU, HNRNPUL1, HSPA8, ISY1, MAGOH, MAGOHB, PCBP1, PCBP2, PHF5A, PLRG1, POLR2A, POLR2B, POLR2C, POLR2D, POLR2E, POLR2F, POLR2G, POLR2H, POLR2I, POLR2J, POLR2K, POLR2L, PPIE, PPIL1, PQBP1, PRCC, PRPF19, PRPF6, PRPF8, PTBP1, PUF60, RBM17, RBM22, RBM5, RBM8A, RBMX, RNPS1, SF3A1, SF3A2, SF3A3, SF3B1, SF3B2, SF3B3, SF3B4, SF3B5, SF3B6, SLU7, SMNDC1, SNRNP200, SNRNP40, SNRPA1, SNRPB, SNRPB2, SNRPD1, SNRPD2, SNRPD3, SNRPE, SNRPF, SNRPG, SNRPN, SNW1, SRRM1, SRRM2, SRRT, SRSF1, SRSF11, SRSF2, SRSF3, SRSF4, SRSF5, SRSF6, SRSF7, SRSF9, SUGP1, SYMPK, TXNL4A, U2AF1, U2AF1L4, U2AF2, U2SURP, UPF3B, WBP11, XAB2, YBX1.
- WDR33 is functionally linked, without direction, to [shared input] NXF1.